Relations of Homo sapiens NPAS1 in Comparative Toxicogenomics Database, through Pathway Commons
This database curates links between chemicals and genes. Its gene-to-gene pairs are inferred by rule, often only because both genes are linked to the same chemical, so the cited papers may not show a direct effect.

NPAS1 has its expression controlled by NR1I2 [PMID 21127053].
NPAS1 is affected by 2,2',5,5'-tetrachlorobiphenyl [PMID 36804509]; 4,4'-sulfonyldiphenol [PMID 25912373]; Aflatoxin B2 alpha [PMID 30157460]; Arsenic Trioxide [PMID 15761015]; BKM120 [PMID 36139627]; N(alpha)-methyl-L-tryptophan [PMID 31054353]; N-Nitrosopyrrolidine [PMID 32234424]; N-methyl-4-phenylpyridinium [PMID 24810058]; O-methyleugenol [PMID 32234424]; aldehyde [PMID 25014914]; all-trans-retinoic acid [PMID 33167477]; benzo[a]pyrene [PMID 22316170, 27901495, 30157460, 32234424]; butanal [PMID 26079696]; carmustine [PMID 15980968]; cisplatin [PMID 27392435]; copper(II) sulfate [PMID 19549813]; cyclosporin A [PMID 25562108]; diazinon [PMID 22964155]; etoposide [PMID 21527772]; pentanal [PMID 26079696]; perfluorooctane-1-sulfonic acid [PMID 27153767]; propanal [PMID 26079696]; rifampicin [PMID 21127053]; rotenone [PMID 29955902]; sodium arsenite [PMID 29301061].
NPAS1 is affected by sotorasib [PMID 36139627]; sunitinib [PMID 31533062]; trametinib [PMID 36139627]; tris(2-butoxyethyl) phosphate [PMID 29024780]; tunicamycin [PMID 29453283]; valproic acid [PMID 19101580, 29154799].